MNXR161787: Phospholipid: diacylglycerol acyltransferase (18:1(9Z)/20:5(5Z,8Z,11Z,14Z,17Z)/22:6(4Z,7Z,10Z,13Z,16Z,19Z))

Reaction: 1,2-Diacyl-sn-glycerol(18:1(9Z)/20:5(5Z,8Z,11Z,14Z,17Z)) (MNXM1091549) + Phosphatidylethanolamine(14:0/22:6(4Z,7Z,10Z,13Z,16Z,19Z)) (MNXM1093844) = Triacylglycerol (18:1(9Z)/20:5(5Z,8Z,11Z,14Z,17Z)/22:6(4Z,7Z,10Z,13Z,16Z,19Z)) (MNXM1094219) + 1-tetradecanoyl-sn-glycero-3-phosphoethanolamine (MNXM1369092)
Not balanced or not checked.
Compounds:
- 1,2-Diacyl-sn-glycerol(18:1(9Z)/20:5(5Z,8Z,11Z,14Z,17Z)) (MNXM1091549; biggM:12dgr1819Z205n3)
- Phosphatidylethanolamine(14:0/22:6(4Z,7Z,10Z,13Z,16Z,19Z)) (MNXM1093844; biggM:pe140226n3)
- Triacylglycerol (18:1(9Z)/20:5(5Z,8Z,11Z,14Z,17Z)/22:6(4Z,7Z,10Z,13Z,16Z,19Z)) (MNXM1094219; biggM:tag1819Z205n3226n3)
- 1-tetradecanoyl-sn-glycero-3-phosphoethanolamine (MNXM1369092; chebi:84299), C19H40NO7P, charge 0, SMILES CCCCCCCCCCCCCC(=O)OC[C@@H](O)COP(=O)([O-])OCC[NH3+]

The same reaction in each source database:
- BiGG PLDAGAT_OLE_EPA_DHA_PE_9_c (Phospholipid: diacylglycerol acyltransferase (18:1(9Z)/20:5(5Z,8Z,11Z,14Z,17Z)/22:6(4Z,7Z,10Z,13Z,16Z,19Z))): 1-Acyl-sn-glycero-3-phosphoethanolamine (n-C14:0) + Triacylglycerol (18:1(9Z)/20:5(5Z,8Z,11Z,14Z,17Z)/22:6(4Z,7Z,10Z,13Z,16Z,19Z)) = 1,2-Diacyl-sn-glycerol(18:1(9Z)/20:5(5Z,8Z,11Z,14Z,17Z)) + Phosphatidylethanolamine(14:0/22:6(4Z,7Z,10Z,13Z,16Z,19Z))
